Data on one enzyme class from the literature (BRENDA) (part 2 of 5)
Reaction: acetyl-CoA + kanamycin-B = CoA + N6'-acetylkanamycin-B

Substrates and products (continued):
- acetyl-CoA + hybrimycin A3 -> CoA + N6'-acetylhybrimycin A3; Escherichia coli [Benveniste 1971]
- acetyl-CoA + hybrimycin B1 -> CoA + N6'-acetylhybrimycin B1; Escherichia coli [Benveniste 1971]
- acetyl-CoA + hybrimycin B2 -> CoA + N6'-acetylhybrimycin B2; Escherichia coli [Benveniste 1971]
- acetyl-CoA + hybrimycin B3 -> CoA + N6'-acetylhybrimycin B3; Escherichia coli [Benveniste 1971]
- acetyl-CoA + isepamicin -> CoA + 6'-N-acetylisepamicin; Pseudomonas aeruginosa, Stenotrophomonas maltophilia, Serratia marcescens, Acinetobacter haemolyticus, Acinetobacter baumannii [Tada 2013, Tada 2014, Jin 2015, Stogios 2017, Tada 2016]
- acetyl-CoA + isepamicin -> CoA + N6'-acetylisepamicin; Pseudomonas aeruginosa [Kim 2007]
- acetyl-CoA + istamycin-B -> CoA + N6'-acetylistamycin-B; Actinomyces sp. [Zhu 1999]
- acetyl-CoA + kanamycin -> CoA + 6'-N-acetylkanamycin; Pseudomonas aeruginosa, Pseudomonas aeruginosa NCGM1588, Stenotrophomonas maltophilia, Stenotrophomonas maltophilia IOMTU250, Serratia marcescens, uncultured bacterium [Tada 2013, Tada 2014, Green 2013, Xu 2017, Tada 2016]
- acetyl-CoA + kanamycin -> CoA + 6'-N-acetylkanamycin (aminoglycoside acetyltransferase eis acetylates and inactivates kanamycin); Mycobacterium tuberculosis [Zaunbrecher 2009]
- acetyl-CoA + kanamycin -> CoA + N6'-acetylkanamycin; Actinomyces sp., Actinomyces sp. 8, Escherichia coli, Serratia marcescens, Serratia marcescens NUBL-11663 [Zhu 1999, Pourreza 2005, Jin 2015]
- acetyl-CoA + kanamycin -> CoA + N6'-acetylkanamycin (wild-type enzyme shows activity, mutant enzymes show no activity or reduced activity); Klebsiella pneumoniae [Chavideh 1999]
- acetyl-CoA + kanamycin A -> CoA + N6'-acetylkanamycin A; Escherichia coli, Moraxella sp., Escherichia coli CS2R2, Pseudomonas aeruginosa, Serratia marcescens, Streptomyces kanamyceticus, Escherichia coli NR79, Serratia marcescens VU12944/77, Enterococcus faecium, Salmonella enterica, Streptomyces albulus, Streptomyces albulus IFO14147, Enterococcus sp., uncultured bacterium [Benveniste 1971, Le Goffic 1974, Meyer 1985, Wright 1997, Magnet 2001, Draker 2003, Draker 2004, Hamano 2004, Boehr 2003, Kim 2007, Chu 2008, Lin 2013, Xu 2017, Smith 2017]
- acetyl-CoA + kanamycin A -> CoA + N6'-acetylkanamycin A (the bifunctional antibiotic resistance enzyme from Serratia marcescens catalyzes adenylation and acetylation of aminoglycoside antibiotics. The structure assignment of the enzymic products indicated that acetylation takes place on the 6'-amine of kanamycin A and the adenylation on 3''- and 9-hydroxyl groups of streptomycin and spectinomycin, respectively. The adenyltransferase domain appears to be highly specific to spectinomycin and streptomycin, while the acetyltransferase domain shows a broad substrate profile. Initial velocity patterns indicate that both domains follow a sequential kinetic mechanism); Serratia marcescens [Kim 2006]
- acetyl-CoA + kanamycin B -> CoA + N6'-acetylkanamycin B; Escherichia coli, Moraxella sp., Escherichia coli CS2R2, Staphylococcus aureus, Enterococcus faecium, Salmonella enterica, Acinetobacter haemolyticus, Acinetobacter baumannii [Benveniste 1971, Le Goffic 1974, Martel 1983, Wright 1997, Magnet 2001, Vetting 2008, Stogios 2017, Smith 2017]
- acetyl-CoA + kanamycin C -> CoA + N6'-acetylkanamycin C; uncultured bacterium [Xu 2017]
- acetyl-CoA + lividomycin A -> CoA + O6'-acetyllividomycin A; Streptomyces albulus [Hamano 2004]
- acetyl-CoA + micromomicin -> CoA + N6'-acetylmicromomicin; Actinomyces sp., Actinomyces sp. 8 [Zhu 1999]
- acetyl-CoA + myelin basic protein -> CoA + ?; Enterococcus faecium [Wybenga-Groot 1999]
- acetyl-CoA + neamine -> CoA + 6'-N-acetylneamine; Escherichia coli, Moraxella sp., Escherichia coli CS2R2, Staphylococcus aureus, Enterococcus faecium [Benveniste 1971, Le Goffic 1974, Martel 1983, Wright 1997, Gao 2006, Gao 2008]
- acetyl-CoA + neamine -> CoA + N6'-acetylneamine; Moraxella sp., Staphylococcus aureus, Enterococcus faecium, Enterococcus sp. [Le Goffic 1974, Martel 1983, Draker 2003, Draker 2004, Boehr 2003]
- acetyl-CoA + nebramycin factor 4 -> CoA + N6'-acetylnebramycin factor 4 (no activity with factor 2); Escherichia coli [Benveniste 1971]
- acetyl-CoA + nebramycin factor 6 -> CoA + N6'-acetylnebramycin factor 6 (no activity with factor 2); Escherichia coli [Benveniste 1971]
- acetyl-CoA + neomycin -> CoA + 6'-N-acetylneomycin; Pseudomonas aeruginosa, Stenotrophomonas maltophilia, Serratia marcescens [Tada 2013, Tada 2014, Green 2013, Tada 2016]
- acetyl-CoA + neomycin -> CoA + N6'-acetylneomycin; Enterococcus faecium, Pseudomonas aeruginosa, Serratia marcescens, Serratia marcescens NUBL-11663, Escherichia coli [Draker 2004, Kim 2007, Chu 2008, Kitao 2009, Jin 2015, Smith 2017]
- acetyl-CoA + neomycin A -> CoA + N6'-acetylneomycin A; Salmonella enterica [Magnet 2001]
- acetyl-CoA + neomycin B -> CoA + ?; Streptomyces albulus [Hamano 2004]
- acetyl-CoA + neomycin B -> CoA + N6'-acetylneomycin B; Escherichia coli [Benveniste 1971, Vetting 2008]
- acetyl-CoA + neomycin C -> CoA + 6'-N-acetylneomycin C; Acinetobacter haemolyticus, Acinetobacter baumannii [Stogios 2017]
- acetyl-CoA + neomycin C -> CoA + N6'-acetylneomycin; Enterococcus faecium [Draker 2003]
- acetyl-CoA + neomycin C -> CoA + N6'-acetylneomycin C; Escherichia coli, Moraxella sp., Escherichia coli CS2R2, Enterococcus faecium, Salmonella enterica [Benveniste 1971, Le Goffic 1974, Wright 1997, Magnet 2001]
- acetyl-CoA + netilmicin -> CoA + 6'-N-acetylnetilmicin; Pseudomonas aeruginosa, Stenotrophomonas maltophilia, Serratia marcescens [Tada 2013, Tada 2014, Green 2013, Jin 2015, Tada 2016]
- acetyl-CoA + netilmicin -> CoA + N6'-acetylnetilmicin; Staphylococcus epidermidis, Pseudomonas fluorescens, Pseudomonas fluorescens BM2687, Enterococcus faecium, Salmonella enterica, Serratia marcescens, Pseudomonas aeruginosa [Culebras 1996, Lambert 1994, Wright 1997, Magnet 2001, Kim 2006, Kim 2007]
- acetyl-CoA + netilmicin -> CoA + N6'-acetylnetilmicin (wild-type enzyme shows activity, mutant enzymes show no activity or reduced activity); Klebsiella pneumoniae [Chavideh 1999]
- acetyl-CoA + norfloxacin -> CoA + N4'-acetylnorfloxacin; Escherichia coli [Vetting 2008]
- acetyl-CoA + paromomycin -> CoA + O6'-acetylparomomycin; Enterococcus sp. [Boehr 2003]
- acetyl-CoA + poly-L-Lys -> CoA + ?; Enterococcus faecium [Wybenga-Groot 1999]
- acetyl-CoA + ribostamycin -> CoA + 6'-N-acetylribostamycin; Serratia marcescens, Acinetobacter haemolyticus, Acinetobacter baumannii [Green 2013, Jin 2015, Stogios 2017]
- acetyl-CoA + ribostamycin -> CoA + N6'-acetylribostamycin; Enterococcus faecium, Salmonella enterica [Wright 1997, Magnet 2001, Draker 2004]
- acetyl-CoA + ribostamycin -> CoA + N6'acetylribostamycin; Enterococcus faecium [Draker 2003]
- acetyl-CoA + sisomicin -> CoA + 6'-N-acetylsisomicin; Pseudomonas aeruginosa, Stenotrophomonas maltophilia, Serratia marcescens, Acinetobacter haemolyticus, Acinetobacter baumannii, uncultured bacterium [Tada 2013, Tada 2014, Green 2013, Jin 2015, Stogios 2017, Xu 2017, Tada 2016]
- acetyl-CoA + sisomicin -> CoA + N6'-acetylsisomicin; Escherichia coli, Moraxella sp., Actinomyces sp., Actinomyces sp. 8, Enterococcus faecium, Salmonella enterica, Streptomyces albulus, Staphylococcus aureus, Pseudomonas aeruginosa, uncultured bacterium [Le Goffic 1974, Rather 1992, Zhu 1999, Wright 1997, Magnet 2001, Hamano 2004, Li 2015, Xu 2017]
- acetyl-CoA + tobramicin -> CoA + 6'-N-acetyltobramicin; Acinetobacter haemolyticus, Acinetobacter baumannii [Stogios 2017]
- acetyl-CoA + tobramicin -> CoA + N6'-acetyltobramicin; Staphylococcus aureus [Li 2015]
- acetyl-CoA + tobramycin -> CoA + 6'-N-acetyltobramycin; Pseudomonas aeruginosa, Stenotrophomonas maltophilia, Serratia marcescens, uncultured bacterium [Tada 2013, Tada 2014, Green 2013, Jin 2015, Xu 2017, Tada 2016]
- acetyl-CoA + tobramycin -> CoA + N6'-acetyltobramycin; Escherichia coli, Moraxella sp., Serratia marcescens, Streptomyces kanamyceticus, Escherichia coli NR79, Serratia marcescens VU12944/77, Staphylococcus aureus, Staphylococcus epidermidis, Staphylococcus epidermidis RYC 13036, Pseudomonas fluorescens, Pseudomonas fluorescens BM2687, Enterococcus faecium, Salmonella enterica, Streptomyces albulus, Streptomyces albulus IFO14147, uncultured bacterium [Le Goffic 1974, Meyer 1985, Martel 1983, Rather 1992, Culebras 1996, Lambert 1994, Wright 1997, Magnet 2001, Draker 2004, Hamano 2004, Chu 2008, Magalhaes 2008, Xu 2017, Smith 2017]
- acetyl-CoA + tobramycin -> CoA + N6'-acetyltobramycin (wild-type enzyme shows activity, mutant enzymes show no activity or reduced activity); Klebsiella pneumoniae [Chavideh 1999]
- butyryl-CoA + tobramycin -> CoA + N6'-butyryltobramycin; Salmonella enterica [Magnet 2001]
- malonyl-CoA + sisomycin -> CoA + ?; Streptomyces albulus [Hamano 2004]
- malonyl-CoA + tobramycin -> CoA + N6'-malonyltobramycin; Salmonella enterica [Magnet 2001]
- n-butyryl-CoA + sisomycin -> CoA + ?; Streptomyces albulus [Hamano 2004]
- n-propionyl-CoA + sisomycin -> CoA + ?; Streptomyces albulus [Hamano 2004]
- propionyl-CoA + kanamycin A -> CoA + N6'-propionylkanamycin A; Enterococcus faecium [Wright 1997]
- propionyl-CoA + tobramycin -> CoA + N6'-propionyltobramycin (tobramycin exhibits a rapid, tobramycin-independent rate of hydrolysis that is linearly proportional to enzyme); Salmonella enterica [Magnet 2001]

Cofactors:
- acetyl-CoA; Pseudomonas aeruginosa, Escherichia coli, Enterococcus faecium, Mycobacterium tuberculosis [Kitao 2009, Vetting 2008, Gao 2008, Gao 2009, Zaunbrecher 2009]

Metals and ions:
- Mg2+ (required); Escherichia coli [Benveniste 1971]

Inhibitors (-):
- no inhibition by GTP; Staphylococcus aureus [Martel 1983]
- (1R,2R,3S,4R,6S)-4,6-diamino-2,3-dihydroxycyclohexyl 2-amino-2,6-dideoxy-6-[(3-sulfanylpropanoyl)amino]-alpha-D-glucopyranoside-S-CoA; Enterococcus faecium [Gao 2009]
- (1R,2R,3S,4R,6S)-4,6-diamino-2,3-dihydroxycyclohexyl 2-amino-2,6-dideoxy-6-[(4-sulfanylbutanoyl)amino]-alpha-D-glucopyranoside-S-CoA; Enterococcus faecium [Gao 2009]
- (1R,2R,3S,4R,6S)-4,6-diamino-2,3-dihydroxycyclohexyl 2-amino-2,6-dideoxy-6-[(5-sulfanylpentanoyl)amino]-alpha-D-glucopyranoside-S-CoA; Enterococcus faecium [Gao 2009]
- (1R,2R,3S,4R,6S)-4,6-diamino-2,3-dihydroxycyclohexyl 2-amino-2,6-dideoxy-6-[(sulfanylacetyl)amino]-alpha-D-glucopyranoside-S-CoA; Enterococcus faecium [Gao 2009]
- (1R,2R,3S,4R,6S)-4,6-diamino-2,3-dihydroxycyclohexyl 2-amino-2,6-dideoxy-6-[[(2-sulfanylethyl)sulfonyl]amino]-alpha-D-glucopyranoside-S-CoA; Enterococcus faecium [Gao 2008, Gao 2009]
- (1R,2R,3S,4R,6S)-4,6-diamino-2,3-dihydroxycyclohexyl 2-amino-2,6-dideoxy-6-[[(dioxidosulfanyl)acetyl]amino]-alpha-D-glucopyranoside-S-CoA; Enterococcus faecium [Gao 2008]
- (1R,2R,3S,4R,6S)-4,6-diamino-2,3-dihydroxycyclohexyl 2-amino-2,6-dideoxy-6-[[(oxidosulfanyl)acetyl]amino]-alpha-D-glucopyranoside-S-CoA; Enterococcus faecium [Gao 2008]
- (1R,2R,3S,4R,6S)-4,6-diamino-2,3-dihydroxycyclohexyl 2-amino-2,6-dideoxy-6-[[3-(dioxidosulfanyl)propanoyl]amino]-alpha-D-glucopyranoside-S-CoA; Enterococcus faecium [Gao 2008]
- (1R,2R,3S,4R,6S)-4,6-diamino-2,3-dihydroxycyclohexyl 2-amino-2,6-dideoxy-6-[[3-(oxidosulfanyl)propanoyl]amino]-alpha-D-glucopyranoside-S-CoA; Enterococcus faecium [Gao 2008]
- (1R,2R,3S,4R,6S)-4,6-diamino-2,3-dihydroxycyclohexyl 2-amino-2-deoxy-6-O-[methoxy(2-sulfanylethyl)phosphoryl]-alpha-D-glucopyranoside-S-CoA; Enterococcus faecium [Gao 2009]
- (2S)-3-[(2S)-2-([[(1S)-2-amino-1-phenylethyl]amino]methyl)pyrrolidin-1-yl]-2-([(2S)-2-phenyl-2-[(3-phenylbutyl)amino]ethyl]amino)propan-1-ol (robust enzymatic inhibitor in vitro, in combination with amikacin potentiates the inhibition of growth of resistant bacteria in culture, and improves survival when used as treatment of Galleria mellonella infected with aac(6')-Ib-harboring Klebsiella pneumoniae and Acinetobacter baumannii strains); Acinetobacter baumannii, Klebsiella pneumoniae [Tran 2018]
- 1-(bromomethyl)phenanthrene (inactivates through covalent modification of Asp99); Enterococcus sp. [Boehr 2003]
- 1-[3-(2-aminoethyl)benzyl]-3-(piperidin-1-ylmethyl)pyrrolidin-3-ol (the growth of an amikacin-resistant Acinetobacter baumannii clinical strain is inhibited in the presence of a combination of amikacin and compound); Escherichia coli [Chiem 2016]
- 2-[5-[(4,6-dioxo-1,3-diphenyl-2-thioxotetrahydro-5(2H)-pyrimidinylidene)methyl]-2-furyl]benzoic acid (identified by in silico molecular docking, micromolar activity in inhibiting acetylation of kanamycin A); Escherichia coli [Lin 2013]
- 4-[(2-[[1-(3-methylphenyl)-4,6-dioxo-2-thioxotetrahydro-5(2H)-pyrimidinylidene]methyl]phenoxy)methyl]benzoic acid (identified by in silico molecular docking, micromolar activity in inhibiting acetylation of kanamycin A); Escherichia coli [Lin 2013]
- 6'-N-acetylkanamycin A (competitive versus kanamycin A and noncompetitive/mixed versus acetyl-CoA); Serratia marcescens [Kim 2006]
- 6'-N-acetylneamine (product inhibition); Staphylococcus aureus [Martel 1983]
- amikacin (substrate inhibition); Staphylococcus epidermidis [Culebras 1996]
- AMP; Staphylococcus aureus [Martel 1983]
- Au3+; Pseudomonas aeruginosa [Li 2015]
- butyryl-CoA; Enterococcus faecium, Pseudomonas aeruginosa [Wright 1997, Kim 2007]
- butyryl-CoA (uncompetitive versus kanamycin A and competitive versus acetyl CoA); Serratia marcescens [Kim 2006]
- Cd2+; Pseudomonas aeruginosa [Li 2015]
- clioquinol (Zn2+ in complex with clioquinol reduces resistance to amikacin in Acinetobacter baumannii and Escherichia coli harboring aac(6')-Ib. In the absence of Zn2+, clioquinol does not display inhibitory activity); Acinetobacter baumannii [Chiem 2018]
- CoA (product inhibition); Staphylococcus aureus [Martel 1983]
- CoA-aminoglycoside 1; Enterococcus faecium [Gao 2005]
- CoA-aminoglycoside 11a; Enterococcus faecium [Gao 2005]
- CoA-aminoglycoside 11b; Enterococcus faecium [Gao 2005]
- CoA-aminoglycoside 11c; Enterococcus faecium [Gao 2005]
- CoA-aminoglycoside 1a; Enterococcus faecium [Gao 2006]
- CoA-aminoglycoside 1b; Enterococcus faecium [Gao 2006]
- CoA-aminoglycoside 1c; Enterococcus faecium [Gao 2006]
- CoA-aminoglycoside 1d; Enterococcus faecium [Gao 2006]
- CoA-aminoglycoside 2; Enterococcus faecium [Gao 2005, Gao 2006]
- CoA-aminoglycoside 3; Enterococcus faecium [Gao 2005, Gao 2006]
- CoA-aminoglycoside 4a (competitive); Enterococcus faecium [Gao 2006]
- CoA-aminoglycoside 4b (competitive); Enterococcus faecium [Gao 2006]
- CoA-aminoglycoside 4c (competitive); Enterococcus faecium [Gao 2006]
- CoA-aminoglycoside 4d (competitive); Enterococcus faecium [Gao 2006]
- CoA-aminoglycoside 4e (competitive); Enterococcus faecium [Gao 2006]
- CoA-aminoglycoside 4f (competitive); Enterococcus faecium [Gao 2006]
- CoA-aminoglycoside 5b (competitive); Enterococcus faecium [Gao 2006]
- CoA-aminoglycoside 5d (competitive); Enterococcus faecium [Gao 2006]
- CoA-aminoglycoside 5e (competitive); Enterococcus faecium [Gao 2006]
- CoASH; Pseudomonas aeruginosa [Kim 2007]
- CoASH (uncompetitive versus kanamycin A and noncompetitive/mixed versus acetyl-CoA); Serratia marcescens [Kim 2006]
- Cu2+ (the growth of an amikacin-resistant Klebsiella pneumoniae strain is inhibited when amikacin is supplemented by the addition of Zn2+ or Cu2+ in complex with the ionophore pyrithione); Klebsiella pneumoniae [Chiem 2015]
- dibekacin; Enterococcus faecium [Wright 1997]
- dithio-CoA; Salmonella enterica [Magnet 2001]
- gentamicin (substrate inhibition); Staphylococcus epidermidis [Culebras 1996]
- gentamicin A; Escherichia coli [Benveniste 1971]
- gentamicin C1; Moraxella sp. [Le Goffic 1974]
- gentamicin C1 (competitive inhibitor of neamine, non-competitive inhibitor of acetyl-CoA); Staphylococcus aureus [Martel 1983]
- gentamine A; Escherichia coli [Benveniste 1971]
- iodoacetamide (inactivation in a biphasic manner, half of the activity is lost rapidly and the other half more slowly, tobramycin but not acetyl-CoA protects); Salmonella enterica [Magnet 2001]
- kanamycin A; Enterococcus faecium [Wright 1997]
- kanamycin B; Enterococcus faecium [Wright 1997]
- lividomycin; Salmonella enterica [Magnet 2001]
- lividomycin A; Escherichia coli [Vetting 2008]
- N6'-acetyl kanamycin A; Pseudomonas aeruginosa [Kim 2007]
- N6'-Acetylgentamicin C1a; Escherichia coli [Benveniste 1971]
- N6'-acetylneomycin B; Escherichia coli [Benveniste 1971]
- netilmicin; Enterococcus faecium [Wright 1997]
- netilmicin (substrate inhibition); Staphylococcus epidermidis [Culebras 1996]
- paromamine; Escherichia coli [Benveniste 1971]
- paromomycin; Escherichia coli, Pseudomonas aeruginosa [Benveniste 1971, Kim 2007]
- paromomycin (competitive versus kanamycin A and noncompetitive/mixed versus acetyl-CoA); Serratia marcescens [Kim 2006]
- paromomycin (inhibits reaction with neamine); Staphylococcus aureus [Martel 1983]
- Pefloxacin; Escherichia coli [Vetting 2008]
- poly-L-Lys (substrate inhibition); Enterococcus faecium [Wybenga-Groot 1999]
- sisomycin; Enterococcus faecium [Wright 1997]
- tobramycin; Enterococcus faecium [Wright 1997]
- tobramycin (substrate inhibition); Staphylococcus epidermidis [Culebras 1996]
- Zn2+; Pseudomonas aeruginosa, Staphylococcus aureus [Li 2015]
- Zn2+ (Zn2+ in complex with clioquinol reduces resistance to amikacin in Acinetobacter baumannii and Escherichia coli harboring aac(6')-Ib); Acinetobacter baumannii [Chiem 2018]
- Zn2+ (growth of Acinetobacter baumannii or Escherichia coli harboring aac(6')-Ib in cultures containing 8 microg/ml amikacin is significantly inhibited by the addition of 2 microM Zn2+ in complex with the ionophore pyrithione); Acinetobacter baumannii [Lin 2014]
- Zn2+ (the growth of an amikacin-resistant Klebsiella pneumoniae strain is inhibited when amikacin is supplemented by the addition of Zn2+ or Cu2+ in complex with the ionophore pyrithione. Addition of 5 microM Zn-pyrithione to cultures containing 16 microg/ml amikacin results in full growth inhibition); Klebsiella pneumoniae [Chiem 2015]

Ki:
- 0.00004 mM for (1R,2R,3S,4R,6S)-4,6-diamino-2,3-dihydroxycyclohexyl 2-amino-2,6-dideoxy-6-[(3-sulfanylpropanoyl)amino]-alpha-D-glucopyranoside-S-CoA; Enterococcus faecium [Gao 2009]
- 0.000043 mM for CoA-aminoglycoside 11a; Enterococcus faecium [Gao 2005]
- 0.000043 mM for CoA-aminoglycoside 1b; Enterococcus faecium [Gao 2006]
- 0.00006 mM for (1R,2R,3S,4R,6S)-4,6-diamino-2,3-dihydroxycyclohexyl 2-amino-2,6-dideoxy-6-[[(oxidosulfanyl)acetyl]amino]-alpha-D-glucopyranoside-S-CoA (competitive inhibition); Enterococcus faecium [Gao 2008]
- 0.000076 mM for CoA-aminoglycoside 1; Enterococcus faecium [Gao 2005]
- 0.000076 mM for CoA-aminoglycoside 1a; Enterococcus faecium [Gao 2006]
- 0.00008 mM for (1R,2R,3S,4R,6S)-4,6-diamino-2,3-dihydroxycyclohexyl 2-amino-2,6-dideoxy-6-[(sulfanylacetyl)amino]-alpha-D-glucopyranoside-S-CoA; Enterococcus faecium [Gao 2009]
- 0.00009 mM for (1R,2R,3S,4R,6S)-4,6-diamino-2,3-dihydroxycyclohexyl 2-amino-2,6-dideoxy-6-[[3-(dioxidosulfanyl)propanoyl]amino]-alpha-D-glucopyranoside-S-CoA (competitive inhibition); Enterococcus faecium [Gao 2008]
- 0.00011 mM for CoA-aminoglycoside 2; Enterococcus faecium [Gao 2006]
- 0.000111 mM for CoA-aminoglycoside 2; Enterococcus faecium [Gao 2005]
- 0.000119 mM for CoA-aminoglycoside 3; Enterococcus faecium [Gao 2005, Gao 2006]
- 0.00016 mM for (1R,2R,3S,4R,6S)-4,6-diamino-2,3-dihydroxycyclohexyl 2-amino-2,6-dideoxy-6-[(4-sulfanylbutanoyl)amino]-alpha-D-glucopyranoside-S-CoA; Enterococcus faecium [Gao 2009]
- 0.000161 mM for CoA-aminoglycoside 11b; Enterococcus faecium [Gao 2005]
- 0.000161 mM for CoA-aminoglycoside 1c; Enterococcus faecium [Gao 2006]
- 0.00027 mM for (1R,2R,3S,4R,6S)-4,6-diamino-2,3-dihydroxycyclohexyl 2-amino-2,6-dideoxy-6-[[(dioxidosulfanyl)acetyl]amino]-alpha-D-glucopyranoside-S-CoA (competitive inhibition); Enterococcus faecium [Gao 2008]
- 0.00059 mM for tobramycin (pH 7.5, 37°C, substrate inhibition); Staphylococcus epidermidis [Culebras 1996]
- 0.0012 mM for CoA-aminoglycoside 4c; Enterococcus faecium [Gao 2006]
- 0.0012 mM for paromomycin (versus kanamycin A, K(is)); Pseudomonas aeruginosa [Kim 2007]
- 0.0016 mM for (1R,2R,3S,4R,6S)-4,6-diamino-2,3-dihydroxycyclohexyl 2-amino-2,6-dideoxy-6-[[(2-sulfanylethyl)sulfonyl]amino]-alpha-D-glucopyranoside-S-CoA; Enterococcus faecium [Gao 2009]
- 0.0016 mM for (1R,2R,3S,4R,6S)-4,6-diamino-2,3-dihydroxycyclohexyl 2-amino-2,6-dideoxy-6-[[(2-sulfanylethyl)sulfonyl]amino]-alpha-D-glucopyranoside-S-CoA (competitive inhibition); Enterococcus faecium [Gao 2008]
- 0.002 mM for (1R,2R,3S,4R,6S)-4,6-diamino-2,3-dihydroxycyclohexyl 2-amino-2,6-dideoxy-6-[[3-(oxidosulfanyl)propanoyl]amino]-alpha-D-glucopyranoside-S-CoA (competitive inhibition); Enterococcus faecium [Gao 2008]
- 0.002 mM for (1R,2R,3S,4R,6S)-4,6-diamino-2,3-dihydroxycyclohexyl 2-amino-2-deoxy-6-O-[methoxy(2-sulfanylethyl)phosphoryl]-alpha-D-glucopyranoside-S-CoA; Enterococcus faecium [Gao 2009]
- 0.0022 mM for CoA-aminoglycoside 5d; Enterococcus faecium [Gao 2006]
- 0.0023 mM for tobramycin (pH 6.5, 37°C, substrate inhibition); Staphylococcus epidermidis [Culebras 1996]
- 0.0034 mM for CoA-aminoglycoside 4a; Enterococcus faecium [Gao 2006]
- 0.0034 mM for CoA-aminoglycoside 4d; Enterococcus faecium [Gao 2006]
- 0.0036 mM for CoA (pH 6.9, 37°C); Staphylococcus aureus [Martel 1983]
- 0.0036 mM for CoA-aminoglycoside 4e; Enterococcus faecium [Gao 2006]
- 0.00499 mM for amikacin (pH 7.5, 37°C, substrate inhibition); Staphylococcus epidermidis [Culebras 1996]
- 0.00647 mM for tobramycin (pH 5.5, 37°C, substrate inhibition); Staphylococcus epidermidis [Culebras 1996]
- 0.0074 mM for CoA-aminoglycoside 4f; Enterococcus faecium [Gao 2006]
- 0.00799 mM for CoA-aminoglycoside 11c; Enterococcus faecium [Gao 2005]
- 0.008 mM for (1R,2R,3S,4R,6S)-4,6-diamino-2,3-dihydroxycyclohexyl 2-amino-2,6-dideoxy-6-[(5-sulfanylpentanoyl)amino]-alpha-D-glucopyranoside-S-CoA; Enterococcus faecium [Gao 2009]
- 0.008 mM for CoA-aminoglycoside 1d; Enterococcus faecium [Gao 2006]
- 0.0087 mM for amikacin (pH 6.5, 37°C, substrate inhibition); Staphylococcus epidermidis [Culebras 1996]
- 0.011 mM for CoA-aminoglycoside 5e; Enterococcus faecium [Gao 2006]
- 0.012 mM for CoA-aminoglycoside 5b; Enterococcus faecium [Gao 2006]
- 0.02 mM for CoASH (versus kanamycin A. K(is)); Pseudomonas aeruginosa [Kim 2007]
- 0.02206 mM for amikacin (pH 5.5, 37°C, substrate inhibition); Staphylococcus epidermidis [Culebras 1996]
- 0.02256 mM for gentamicin (pH 5.5, 37°C, substrate inhibition); Staphylococcus epidermidis [Culebras 1996]
- 0.025 mM for butyryl-CoA (versus acetyl-CoA, K(is)); Serratia marcescens [Kim 2006]
- 0.03 mM for CoASH (versus acetyl-CoA, K(is)); Pseudomonas aeruginosa [Kim 2007]
- 0.04 mM for 6'-N-acetylated kanamycin A (versus acetyl-CoA. K(is)); Pseudomonas aeruginosa [Kim 2007]
- 0.04 mM for 6'-N-acetylkanamycin A (versus kanamycin A, K(is)); Serratia marcescens [Kim 2006]
- 0.04 mM for paromomycin (versus acetyl-CoA, K(ii)); Pseudomonas aeruginosa [Kim 2007]
- 0.042 mM for CoASH (versus acetyl-CoA, K(is)); Serratia marcescens [Kim 2006]
- 0.043 mM for CoASH (versus acetyl-CoA, K(ii)); Serratia marcescens [Kim 2006]
- 0.0482 mM for gentamicin (pH 6.5, 37°C, substrate inhibition); Staphylococcus epidermidis [Culebras 1996]
- 0.05 mM for 6'-N-acetylated kanamycin A (versus kanamycin A. K(is)); Pseudomonas aeruginosa [Kim 2007]
- 0.059 mM for tobramycin (pH 6.0, 37°C); Enterococcus faecium [Wright 1997]
- 0.06 mM for paromomycin (versus kanamycin A, K(is)); Serratia marcescens [Kim 2006]
- 0.063 mM for sisomicin (pH 6.0, 37°C); Enterococcus faecium [Wright 1997]
- 0.06446 mM for netilmicin (pH 5.5, 37°C, substrate inhibition); Staphylococcus epidermidis [Culebras 1996]
- 0.069 mM for CoASH (versus kanamycin A, K(ii)); Serratia marcescens [Kim 2006]
- 0.072 mM for dibekacin (pH 6.0, 37°C); Enterococcus faecium [Wright 1997]
- 0.075 mM for netilmicin (pH 6.5, 37°C, substrate inhibition); Staphylococcus epidermidis [Culebras 1996]
- 0.079 mM for gentamicin (pH 7.5, 37°C, substrate inhibition); Staphylococcus epidermidis [Culebras 1996]
- 0.11 mM for butyryl-CoA (versus acetyl-CoA, K(is)); Pseudomonas aeruginosa [Kim 2007]
- 0.117 mM for kanamycin B (pH 6.0, 37°C); Enterococcus faecium [Wright 1997]
- 0.117 mM for paromomycin (versus acetyl-CoA, K(is)); Serratia marcescens [Kim 2006]
- 0.13 mM for CoA-aminoglycoside 4b; Enterococcus faecium [Gao 2006]
- 0.142 mM for netilmicin (pH 6.0, 37°C); Enterococcus faecium [Wright 1997]
- 0.145 mM for paromomycin (versus acetyl-CoA, K(ii)); Serratia marcescens [Kim 2006]
- 0.15 mM for 6'-N-acetylkanamycin A (versus acetyl-CoA, K(is)); Serratia marcescens [Kim 2006]
- 0.15 mM for butyryl-CoA (versus kanamycin A, K(is)); Pseudomonas aeruginosa [Kim 2007]
- 0.168 mM for netilmicin (pH 7.5, 37°C, substrate inhibition); Staphylococcus epidermidis [Culebras 1996]
- 0.188 mM for butyryl-CoA (versus kanamycin A, K(ii)); Serratia marcescens [Kim 2006]
- 0.196 mM for kanamycin A (pH 6.0, 37°C); Enterococcus faecium [Wright 1997]
- 0.2 mM for CoASH (versus kanamycin A. K(ii)); Pseudomonas aeruginosa [Kim 2007]
- 0.38 mM for 6'-N-acetylated kanamycin A (versus acetyl-CoA. K(ii)); Pseudomonas aeruginosa [Kim 2007]
- 0.385 mM for 6'-N-acetylkanamycin A (versus acetyl-CoA, K(ii)); Serratia marcescens [Kim 2006]
- 0.55 mM for 6'-N-acetylated kanamycin A (versus kanamycin A. K(ii)); Pseudomonas aeruginosa [Kim 2007]
- 0.57 mM for butyryl-CoA (versus kanamycin A, K(ii)); Pseudomonas aeruginosa [Kim 2007]
- 1.78 mM for poly-L-Lys (pH 7.5, 37°C); Enterococcus faecium [Wybenga-Groot 1999]
- 4 mM for gentamicin C1 (pH 6.9, 37°C, inhibition of the reaction with neamine); Staphylococcus aureus [Martel 1983]
- 6 mM for AMP (pH 6.9, 37°C, inhibition of the reaction with neamine); Staphylococcus aureus [Martel 1983]
- 7.7 mM for paromomycin (pH 6.9, 37°C, inhibition of the reaction with neamine); Staphylococcus aureus [Martel 1983]

Enzyme: EC 2.3.1.82: aminoglycoside 6'-N-acetyltransferase.

References:
[Benveniste 1971] Benveniste, R.; Davies, J. Enzymatic acetylation of aminoglycoside antibiotics by Escherichia coli carrying an R factor (1971), Biochemistry, 10, 1787-1796.
[Le Goffic 1974] Le Goffic, F.; Martel, A. Resistance to aminosides induced by an isoenzyme, kanamycin acetyltransferase (1974), Biochimie, 56, 893-897.
[Meyer 1985] Meyer, J.F.; Wiedemann, B. Characterization of aminoglycoside 6-N-acetyltransferases [AAC(6)] from gram-negative bacteria and Streptomyces kanamyceticus (1985), J. Antimicrob. Chemother., 15, 271-282.
[Martel 1983] Martel, A.; Masson, M.; Moreau, N.; Le Goffic, F. Kinetic studies of aminoglycoside acetyltransferase and phosphotransferase from Staphylococcus aureus RPAL. Relationship between the two activities (1983), Eur. J. Biochem., 133, 515-521.
[Rather 1992] Rather, P.N.; Munayyer, H.; Mann, P.A.; Hare, R.S.; Miller, G.H.; Shaw, K.J. Genetic analysis of bacterial acetyltransferases: identification of amino acids determining the specificities of the aminoglycoside 6-N-acetyltransferase Ib and IIa proteins (1992), J. Bacteriol., 174, 3196-3203.
[Wybenga-Groot 1999] Wybenga-Groot, L.E.; Draker, K.a.; Wright, G.D.; Berghuis, A.M. Crystal structure of an aminoglycoside 6'-N-acetyltransferase: defining the GCN5-related N-acetyltransferase superfamily fold (1999), Structure, 7, 497-507.
[Culebras 1996] Culebras, E.; Martinez, J.L.; Baquero, F.; Perez-Diaz, J.C. pH Modulation of aminoglycoside resistance in Staphylococcus epidermidis harboring 6'-N-aminoglycoside acetyltransferase (1996), J. Antimicrob. Chemother., 37, 881-889.
[Lambert 1994] Lambert, T.; Ploy, M.C.; Courvalin, P. A spontaneous point mutation in the aac(6')-Ib‘ gene results in altered substrate specificity of aminoglycoside 6'-N-acetyltransferase of a Pseudomonas fluorescens strain (1994), FEMS Microbiol. Lett., 115, 297-304.
[Zhu 1999] Zhu, C.B.; Sunada, A.; Ishikawa, J.; Ikeda, Y.; Kondo, S.; Hotta, K. Role of aminoglycoside 6'-acetyltransferase in a novel multiple aminoglycoside resistance of an actinomycete strain No. 8: inactivation of aminoglycosides with 6'-amino group except arbekacin and neomycin (1999), J. Antibiot., 52, 889-894.
[Chavideh 1999] Chavideh, R.; Sholly, S.; Panaite, D.; Tolmasky, M.E. Effects of F171 mutations in the 6'-N-acetyltransferase type Ib [AAC(6')-Ib] enzyme on susceptibility to aminoglycosides (1999), Antimicrob. Agents Chemother., 43, 2811-2812.
[Wright 1997] Wright, G.D.; Ladak, P. Overexpression and characterization of the chromosomal aminoglycoside 6'-N-acetyltransferase from Enterococcus faecium (1997), Antimicrob. Agents Chemother., 41, 956-960.
[Magnet 2001] Magnet, S.; Lambert, T.; Courvalin, P.; Blanchard, J.S. Kinetic and mutagenic characterization of the chromosomally encoded Salmonella enterica AAC(6')-Iy aminoglycoside N-acetyltransferase (2001), Biochemistry, 40, 3700-3709.
[Pourreza 2005] Pourreza, A.; Witherspoon, M.; Fox, J.; Newmark, J.; Bui, D.; Tolmasky, M.E. Mutagenesis analysis of a conserved region involved in acetyl coenzyme A binding in the aminoglycoside 6'-N-acetyltransferase type Ib encoded by plasmid pJHCMW1 (2005), Antimicrob. Agents Chemother., 49, 2979-2982.
[Draker 2003] Draker, K.A.; Northrop, D.B.; Wright, G.D. Kinetic mechanism of the GCN5-related chromosomal aminoglycoside acetyltransferase AAC(6')-Ii from Enterococcus faecium: evidence of dimer subunit cooperativity (2003), Biochemistry, 42, 6565-6574.
[Draker 2004] Draker, K.A.; Wright, G.D. Molecular mechanism of the enterococcal aminoglycoside 6'-N-acetyltransferase': role of GNAT-conserved residues in the chemistry of antibiotic inactivation (2004), Biochemistry, 43, 446-454.
[Hamano 2004] Hamano, Y.; Hoshino, Y.; Nakamori, S.; Takagi, H. Overexpression and characterization of an aminoglycoside 6'-N-acetyltransferase with broad specificity from an epsilon-poly-L-lysine producer, Streptomyces albulus IFO14147 (2004), J. Biochem., 136, 517-524.
[Boehr 2003] Boehr, D.D.; Jenkins, S.I.; Wright, G.D. The molecular basis of the expansive substrate specificity of the antibiotic resistance enzyme aminoglycoside acetyltransferase-6'-aminoglycoside phosphotransferase-2". The role of Asp-99 as an active site base important for acetyl transfer (2003), J. Biol. Chem., 278, 12873-12880.
[Gao 2005] Gao, F.; Yan, X.; Baettig, O.M.; Berghuis, A.M.; Auclair, K. Regio- and chemoselective 6-N-derivatization of amino-glycosides: bi-substrate inhibitors as probes to study amino-glycoside 6-N-acetyltransferase (2005), Angew. Chem. Int. Ed. Engl., 44, 6859-6862.
[Kim 2006] Kim, C.; Hesek, D.; Zajicek, J.; Vakulenko, S.B.; Mobashery, S. Characterization of the bifunctional aminoglycoside-modifying enzyme ANT(3)-Ii/AAC(6)-IId from Serratia marcescens (2006), Biochemistry, 45, 8368-8377.
[Kim 2007] Kim, C.; Villegas-Estrada, A.; Hesek, D.; Mobashery, S. Mechanistic characterization of the bifunctional aminoglycoside-modifying enzyme AAC(3)-Ib/AAC(6)-Ib from Pseudomonas aeruginosa (2007), Biochemistry, 46, 5270-5282.
[Gao 2006] Gao, F.; Yan, X.; Shakya, T.; Baettig, O.M.; Ait-Mohand-Brunet, S.; Berghuis, A.M.; Wright, G.D.; Auclair, K. Synthesis and structure-activity relationships of truncated bisubstrate inhibitors of aminoglycoside 6-N-acetyltransferases (2006), J. Med. Chem., 49, 5273-5281.
[Chu 2008] Chu, X.; Wu, L.; Liu, X.; Li, N.; Li, D. Detection of broad-spectrum aminoglycoside antibiotics through fluorescence-labeling aminoglycoside acetyltransferase(6)-Ii (2008), Anal. Biochem., 376, 144-150.
[Magalhaes 2008] Magalhaes, M.L.; Vetting, M.W.; Gao, F.; Freiburger, L.; Auclair, K.; Blanchard, J.S. Kinetic and structural analysis of bisubstrate inhibition of the Salmonella enterica aminoglycoside 6-N-acetyltransferase (2008), Biochemistry, 47, 579-584.
[Kitao 2009] Kitao, T.; Miyoshi-Akiyama, T.; Kirikae, T. AAC(6)-Iaf, a novel aminoglycoside 6-N-acetyltransferase from multidrug-resistant Pseudomonas aeruginosa clinical isolates (2009), Antimicrob. Agents Chemother., 53, 2327-2334.
[Vetting 2008] Vetting, M.W.; Park, C.H.; Hegde, S.S.; Jacoby, G.A.; Hooper, D.C.; Blanchard, J.S. Mechanistic and structural analysis of aminoglycoside N-acetyltransferase AAC(6)-Ib and its bifunctional, fluoroquinolone-active AAC(6)-Ib-cr variant (2008), Biochemistry, 47, 9825-9835.
[Gao 2008] Gao, F.; Yan, X.; Zahr, O.; Larsen, A.; Vong, K.; Auclair, K. Synthesis and use of sulfonamide-, sulfoxide-, or sulfone-containing aminoglycoside-CoA bisubstrates as mechanistic probes for aminoglycoside N-6-acetyltransferase (2008), Bioorg. Med. Chem. Lett., 18, 5518-5522.
[Gao 2009] Gao, F.; Yan, X.; Auclair, K. Synthesis of a phosphonate-linked aminoglycoside-coenzyme a bisubstrate and use in mechanistic studies of an enzyme involved in aminoglycoside resistance (2009), Chemistry, 15, 2064-2070.
[Zaunbrecher 2009] Zaunbrecher, M.A.; Sikes, R.D.; Metchock, B.; Shinnick, T.M.; Posey, J.E. Overexpression of the chromosomally encoded aminoglycoside acetyltransferase eis confers kanamycin resistance in Mycobacterium tuberculosis (2009), Proc. Natl. Acad. Sci. USA, 106, 20004-20009.
[Tada 2013] Tada, T.; Miyoshi-Akiyama, T.; Shimada, K.; Shimojima, M.; Kirikae, T. Novel 6'-N-aminoglycoside acetyltransferase AAC(6')-Iaj from a clinical isolate of Pseudomonas aeruginosa (2013), Antimicrob. Agents Chemother., 57, 96-100.
[Lin 2014] Lin, D.L.; Tran, T.; Alam, J.Y.; Herron, S.R.; Ramirez, M.S.; Tolmasky, M.E. Inhibition of aminoglycoside 6-N-acetyltransferase type Ib by zinc: reversal of amikacin resistance in Acinetobacter baumannii and Escherichia coli by a zinc ionophore (2014), Antimicrob. Agents Chemother., 58, 4238-4241.
[Tada 2014] Tada, T.; Miyoshi-Akiyama, T.; Dahal, R.K.; Mishra, S.K.; Shimada, K.; Ohara, H.; Kirikae, T.; Pokhrel, B.M. Identification of a novel 6-N-aminoglycoside acetyltransferase, AAC(6)-Iak, from a multidrug-resistant clinical isolate of Stenotrophomonas maltophilia (2014), Antimicrob. Agents Chemother., 58, 6324-6327.
[Li 2015] Li, Y.; Green, K.D.; Johnson, B.R.; Garneau-Tsodikova, S. Inhibition of aminoglycoside acetyltransferase resistance enzymes by metal salts (2015), Antimicrob. Agents Chemother., 59, 4148-4156.
[Chiem 2015] Chiem, K.; Fuentes, B.A.; Lin, D.L.; Tran, T.; Jackson, A.; Ramirez, M.S.; Tolmasky, M.E. Inhibition of aminoglycoside 6-N-acetyltransferase type Ib-mediated amikacin resistance in Klebsiella pneumoniae by zinc and copper pyrithione (2015), Antimicrob. Agents Chemother., 59, 5851-5853.
[Green 2013] Green, K.; Garneau-Tsodikova, S. Domain dissection and characterization of the aminoglycoside resistance enzyme ANT(3'')-Ii/AAC(6')-IId from Serratia marcescens (2013), Biochimie, 95, 1319-1325.
[Lin 2013] Lin, D.L.; Tran, T.; Adams, C.; Alam, J.Y.; Herron, S.R.; Tolmasky, M.E. Inhibitors of the aminoglycoside 6-N-acetyltransferase type Ib [AAC(6)-Ib] identified by in silico molecular docking (2013), Bioorg. Med. Chem. Lett., 23, 5694-5698.
[Jin 2015] Jin, W.; Wachino, J.; Kimura, K.; Yamada, K.; Arakawa, Y. New plasmid-mediated aminoglycoside 6-N-acetyltransferase, AAC(6')-Ian, and ESBL, TLA-3, from a Serratia marcescens clinical isolate (2015), J. Antimicrob. Chemother., 70, 1331-1337.
[Stogios 2017] Stogios, P.; Kuhn, M.; Evdokimova, E.; Law, M.; Courvalin, P.; Savchenko, A. Structural and biochemical characterization of Acinetobacter spp. aminoglycoside acetyltransferases highlights functional and evolutionary variation among antibiotic resistance enzymes (2017), ACS Infect. Dis., 3, 132-143 .
[Xu 2017] Xu, Z.; Stogios, P.J.; Quaile, A.T.; Forsberg, K.J.; Patel, S.; Skarina, T.; Houliston, S.; Arrowsmith, C.; Dantas, G.; Savchenko, A. Structural and functional survey of environmental aminoglycoside acetyltransferases reveals functionality of resistance enzymes (2017), ACS Infect. Dis., 3, 653-665 .
[Chiem 2018] Chiem, K.; Hue, F.; Magallon, J.; Tolmasky, M. Inhibition of aminoglycoside 6'-N-acetyltransferase type Ib-mediated amikacin resistance by zinc complexed with clioquinol, an ionophore active against tumors and neurodegenerative diseases (2018), Int. J. Antimicrob. Agents, 51, 271-273 .
[Tran 2018] Tran, T.; Chiem, K.; Jani, S.; Arivett, B.; Lin, D.; Lad, R.; Jimenez, V.; Farone, M.; Debevec, G.; Santos, R.; Giulianotti, M.; Pinilla, C.; Tolmasky, M. Identification of a small molecule inhibitor of the aminoglycoside 6-N-acetyltransferase type Ib [AAC(6)-Ib] using mixture-based combinatorial libraries (2018), Int. J. Antimicrob. Agents, 51, 752-761 .
[Chiem 2016] Chiem, K.; Jani, S.; Fuentes, B.; Lin, D.; Rasche, M.; Tolmasky, M. Identification of an inhibitor of the aminoglycoside 6'-N-acetyltransferase type Ib [AAC(6')-Ib] by glide molecular docking (2016), MedChemComm, 7, 184-189 .
[Smith 2017] Smith, C.; Bhattacharya, M.; Toth, M.; Stewart, N.; Vakulenko, S. Aminoglycoside resistance profile and structural architecture of the aminoglycoside acetyltransferase AAC(6')-Im (2017), Microb. Cell, 4, 402-410 .
[Tada 2016] Tada, T.; Miyoshi-Akiyama, T.; Shimada, K.; Dahal, R.; Mishra, S.; Ohara, H.; Kirikae, T.; Pokhrel, B. A novel 6'-N-aminoglycoside acetyltransferase, AAC(6)-Ial, from a clinical isolate of Serratia marcescens (2016), Microb. Drug Resist., 22, 103-108 .